Reaction catalysed:
- N-terminal L-alanyl-[ribosomal protein uS5] + acetyl-CoA = N-terminal N(alpha)-acetyl-L-alanyl-[ribosomal protein uS5] + CoA + H(+)
Rhea reactions: N-terminal L-alanyl-[ribosomal protein uS5] + acetyl-CoA = N-terminal N(alpha)-acetyl-L-alanyl-[ribosomal protein uS5] + CoA + H(+) (RHEA:43752)

Swiss-Prot proteins (4 in 4 organisms):
- Escherichia coli (strain K12): rimJ (P0A948)
- Escherichia coli O157:H7: rimJ (P0A949)
- Pseudomonas aeruginosa (strain ATCC 15692 / DSM 22644 / CIP 104116 / JCM 14847 / LMG 12228 / 1C / PRS 101 / PAO1): rimJ (Q9I2H6)
- Shigella flexneri: rimJ (P0A950)

This is EC 2.3.1.267, [ribosomal protein uS5]-alanine N-acetyltransferase.
Class: Transferases (EC 2.-.-.-) > Acyltransferases (EC 2.3.-.-) > Transferring groups other than amino-acyl groups (EC 2.3.1.-)
Comments:
- The enzyme, characterized from bacteria, is specific for protein uS5, a component of the 30S ribosomal subunit.
- It also plays a role in maturation of the 30S ribosomal subunit. cf. EC 2.3.1.266.
- Formerly EC 2.3.1.128.
